A biochemical reaction

[Equation]
ATP + UTP + Ammonia <=> ADP + Orthophosphate + CTP

[Compounds]
  ATP (C00002, C10H16N5O13P3)
  ADP (C00008, C10H15N5O10P2)
  Orthophosphate (C00009, H3PO4)
  Ammonia (C00014, NH3)
  CTP (C00063, C9H16N3O14P3)
  UTP (C00075, C9H15N2O15P3)

[Substrate-product pairs]
  ATP / ADP (RC00002)
  CTP / UTP (RC00074)

[Pathways]
  Pyrimidine metabolism (map00240)
  Metabolic pathways (map01100)
  Nucleotide metabolism (map01232)
  Biosynthesis of cofactors (map01240)

[Modules]
  Pyrimidine ribonucleotide biosynthesis, UMP => UDP/UTP,CDP/CTP (M00052)

The reaction described above: UTP:ammonia ligase (ADP-forming)
KEGG reaction R00571

[Enzymes]
  CTP synthase (glutamine hydrolysing) (EC 6.3.4.2)

[Orthologs]
  CTP synthase (pyrG, CTPS, K01937): human CTPS1, CTPS2; budding yeast URA7, URA8; Arabidopsis AT1G30820, AT2G34890, emb2742, AT4G02120, AT4G20320; E. coli pyrG

[Cross-references]
  RHEA: 16600
